One subsystem of Canto-Encalada2022-FBA of simultaneous degradation of ammonia and pollutants (BioModels BIOMD0000001061), a genome-scale metabolic model of Nitrosomonas europaea: 6 reactions and 6 genes.
The model assigns no subsystems; reactions are grouped by the KEGG pathway of their KEGG reaction, so a group may be only a fragment of its pathway.

- 2 D-Alanine + ATP ⇌ ADP + D-Alanyl-D-alanine + H+ + Phosphate in the cytosol. D-alanine-D-alanine ligase (reversible) (EC 6.3.2.4), encoded by ALW85_RS05185. Rhea 11224, 11225; KEGG R01150; MetaNetX MNXR95678.
- Phosphoenolpyruvate + UDP-N-acetyl-D-glucosamine → Phosphate + UDP-N-acetyl-3-O-(1-carboxyvinyl)-D-glucosamine in the cytosol. UDP-N-acetylglucosamine 1-carboxyvinyltransferase (EC 2.5.1.7), encoded by ALW85_RS09650. Rhea 18681, 18682; KEGG R00660; MetaNetX MNXR105032.
- H+ + NADPH + UDP-N-acetyl-3-O-(1-carboxyvinyl)-D-glucosamine → NADP+ + UDP-N-acetylmuramate in the cytosol. UDP-N-acetylenolpyruvoylglucosamine reductase (EC 1.3.1.98), encoded by ALW85_RS05180. Rhea 12248, 12249; KEGG R03192; MetaNetX MNXR141027.
- L-Alanine + ATP + UDP-N-acetylmuramate → ADP + H+ + Phosphate + UDP-N-acetylmuramoyl-L-alanine in the cytosol. UDP-N-acetylmuramoyl-L-alanine synthetase (EC 6.3.2.8), encoded by ALW85_RS05175. Rhea 23372, 23373; KEGG R03193; MetaNetX MNXR141024.
- ATP + D-Glutamate + UDP-N-acetylmuramoyl-L-alanine → ADP + H+ + Phosphate + UDP-N-acetylmuramoyl-L-alanyl-D-glutamate in the cytosol. UDP-N-acetylmuramoyl-L-alanyl-D-glutamate synthetase (EC 6.3.2.9), encoded by ALW85_RS05160. Rhea 16429, 16430; KEGG R02783; MetaNetX MNXR105038.
- UDP-N-acetyl-D-glucosamine + Undecaprenyl-diphospho-N-acetylmuramoyl-L-alanyl-D-glutamyl-meso-2,6-diaminopimeloyl-D-alanyl-D-alanine → H+ + Undecaprenyl-diphospho-N-acetylmuramoyl-(N-acetylglucosamine)-L-ala-D-glu-meso-2,6-diaminopimeloyl-D-ala-D-ala + UDP in the cytosol. UDP-N-acetylglucosamine-N-acetylmuramyl-(pentapeptide)pyrophosphoryl-undecaprenol N-acetylglucosamine transferase (EC 2.4.1.227), encoded by ALW85_RS05170. Rhea 31227, 31228; KEGG R05032, R06174; MetaNetX MNXR139325.

Genes: ALW85_RS05185, ALW85_RS09650, ALW85_RS05170, ALW85_RS05160, ALW85_RS05175, ALW85_RS05180

Subsystem: Peptidoglycan biosynthesis